MNXR169294: reaction in the MetaNetX namespace

Reaction: AH2 (MNXM1105763) + (15S)-hydroperoxy-(5Z,8Z,11Z,13E)-eicosatetraenoate (MNXM730447) = (15S)-hydroxy-(5Z,8Z,11Z,13E)-eicosatetraenoate (MNXM2059) + A (MNXM35) + H2O (WATER)
Not balanced or not checked.
Compounds:
- AH2 (MNXM1105763; chebi:17499), H4*, charge 0, SMILES [H][*]([H])([H])[H]
- (15S)-hydroperoxy-(5Z,8Z,11Z,13E)-eicosatetraenoate (MNXM730447; chebi:57446), C20H31O4, charge -1, SMILES CCCCC[C@@H](/C=C/C=C\C/C=C\C/C=C\CCCC(=O)[O-])OO
- (15S)-hydroxy-(5Z,8Z,11Z,13E)-eicosatetraenoate (MNXM2059; chebi:57409), C20H31O3, charge -1, SMILES CCCCC[C@H](O)/C=C/C=C\C/C=C\C/C=C\CCCC(=O)[O-]
- A (MNXM35; chebi:13193), H4*, charge 0, SMILES [H][*]([H])([H])[H]
- H2O (WATER; mnx:WATER), H2O, charge 0, SMILES [H]O[H]

The same reaction in each source database:
- Rhea 48856: (15S)-hydroperoxy-(5Z,8Z,11Z,13E)-eicosatetraenoate + AH2 = (15S)-hydroxy-(5Z,8Z,11Z,13E)-eicosatetraenoate + A + H2O
